Possible Homo sapiens genes, matched automatically to the figure's text: TES, GOT2, GPT2, MAL

Caption: Metabolic reprogramming of HSC. (a) Multiple aspects of glucose and glutamine metabolism are altered during HSC activation that can provide potential therapeutic avenues (indicated by red font). (b) A simplified depiction of metabolic pathways altered during HSC activation. Up arrows indicate upregulated pathway and down arrows mean downregulated. Δψm: Mitochondrial membrane potential; LDH: lactate dehydrogenase; GDH: glutamate dehydrogenase; GOT2: glutamic-oxaloacetic transaminase 2; GPT2: glutamate pyruvate transaminase 2.
Paper: Mechanisms of liver fibrosis and its role in liver cancer. Debanjan Dhar, et al. Exp Biol Med (Maywood). 2020 Jan;245(2):96-108. PMC7016420, F3
Pathway figure: Metabolic reprogramming of HSC
